# References for The Vermiculite-based Hetero-NanoChannel (VHNC) Family (TC 1.D.248)

Wang, J., Z. Cui, S. Li, Z. Song, M. He, D. Huang, Y. Feng, Y. Liu, K. Zhou, X. Wang, and L. Wang. (2024). Unlocking osmotic energy harvesting potential in challenging real-world hypersaline environments through vermiculite-based hetero-nanochannels. Nat Commun 15: 608.